Rest: innate immunity interactions
Curated in InnateDB. Organism: Mus musculus.

- Rest physically associates with Bsx promoter (physical association; Bsx DNA). chromatin immunoprecipitation assay, epithelial cell, teratocarcinoma cell line, PMID 17944879
- Sp1 physically associates with Rest (physical association). anti bait coimmunoprecipitation, epithelial cell, teratocarcinoma cell line, PMID 17944879